A pathway in Homo sapiens.

Steps of the pathway (the order is not curated; it follows the arrows of the diagram):
1. FGF2 is linked to BMP4 + WNT3A
2. BMP4 -> INHBA
3. INHBA -> BMP4
4. INHBA -> WNT3A
5. DKK1 -| [WNT]
6. NOG -| BMP1
7. ES/IPS cells -> Ectoderm
8. (IGF2, IGF1) -> Immature cardiomyocyte
9. Immature cardiomyocyte is linked to (IGF2, IGF1)
10. WNT3A -> Cardiac progenitor
11. Cardiac progenitor is linked to WNT3A

Also drawn, without a connecting line: SOX1; TGFB1; PAX6; NODAL; POU5F1; NANOG; LIN28B; SOX2; ZFP42; NCAM1; T (TBXT); MESP1; ISL1; MYH6; TNNT2; LIN28A; THY1; ANPEP; MESP2; NKX2-5; ACTC1; MIXL1; KDR; GATA4; TNNI3; MYL2; ROR2; KIT; TBX5; MYLK3; SCN5A; CXCR4; TBX20; SIRPA; IRX4; SOX17; PDGFRA; MEF2C; FOXA2

Gene products (53): INS, POU5F1, NANOG, SOX2, LIN28A, LIN28B, ZFP42, THY1, SOX1, PAX6, SOX17, FOXA2, NCAM1, TBXT, ANPEP, MIXL1, ROR2, WNT3A, BMP4, INHBA, GSK3B, FGF2, MESP1, MESP2, KDR, KIT, CXCR4, PDGFRA, NOTCH1, ISL1, NKX2-5, GATA4, TBX5, TBX20, MEF2C, MAPK14, BMP1, NOG, NODAL, TGFB1, DKK1, MYH6, TNNT2, TNNI3, MYLK3, SIRPA, ACTC1, MYL2, SCN5A, IRX4, IGF2, IGF1, NRG1

Small molecules: Retinoic acid

Pathway name: Cardiac progenitor differentiation
Organism: Homo sapiens. WikiPathways WP2406.
Classified as: cardiac muscle cell; regulatory pathway

Factors involved in the induction of cardiac differentiation in vitro and in vivo. This model was based on the below two review articles.

Proteins on this pathway have targeted assays available via the CPTAC Assay Portal.

Linked pathways: WNT
Diagram labels: Mature cardiomyocyte; Mesoderm progenitor; Cardiac mesoderm; Mesoderm; Day 1; Day 2; Day 3-4; Day 5-6; Day 7; Day 30+
References:
- Stillitano F et al. (2012) Preclinical animal models for testing iPSC/ESC-based heart therapy Drug Discovery Today: Disease Models. DOI 10.1016/j.ddmod.2012.04.004
- Burridge PW et al. (2012) Production of de novo cardiomyocytes: human pluripotent stem cell differentiation and direct reprogramming. Cell Stem Cell. PMID 22226352